AMP biosynthesis via de novo pathway in Nitrosococcus oceani (strain ATCC 19707 / BCRC 17464 / JCM 30415 / NCIMB 11848 / C-107)

Class: Purine metabolism

Sub-pathway: AMP from IMP
Step 1 of 2: Adenylosuccinate synthetase, gene purA (Noc_2585), UniProt Q3J808, EC 6.3.4.4
  IMP + L-aspartate + GTP = N(6)-(1,2-dicarboxyethyl)-AMP + GDP + phosphate + 2 H(+) [RHEA:15753]
  Cofactors: Mg(2+)
  Location: Cytoplasm
  Function: Plays an important role in the de novo pathway of purine nucleotide biosynthesis. Catalyzes the first committed step in the biosynthesis of AMP from IMP.
  Evidence for the pathway: by sequence model
